Curated chemical-gene interactions, Comparative Toxicogenomics Database
Organism: Macaca fascicularis

The compound results in increased expression of mRNA:
- AFP, PAX6 (PMID 17785945)

Compound: bisphenol A (MeSH C006780)
